# ACM1

Organism: Saccharomyces cerevisiae S288C
Source: Gene Ontology annotations (SGD)

Repressed targets (1):
- CDH1 (S000002971), Cdh1p: target of ubiquitin-protein transferase inhibitor activity, direct assay, PMID 18498748; target of ubiquitin-protein transferase inhibitor activity, direct assay, PMID 18519589; target of ubiquitin-protein transferase inhibitor activity, direct assay, PMID 18596038

Regulator gene: S000006188, Acm1p
